Protoporphyrin-IX biosynthesis in Listeria innocua serovar 6a (strain ATCC BAA-680 / CLIP 11262)

Class: Porphyrin-containing compound metabolism

Sub-pathway: 5-aminolevulinate from L-glutamyl-tRNA(Glu)
Step 1 of 2: Glutamyl-tRNA reductase, gene hemA (lin1592), UniProt Q92BF7, EC 1.2.1.70
  (S)-4-amino-5-oxopentanoate + tRNA(Glu) + NADP(+) = L-glutamyl-tRNA(Glu) + NADPH + H(+) [RHEA:12344]
  Evidence for the pathway: by sequence model
Step 2 of 2: Glutamate-1-semialdehyde 2,1-aminomutase 1, gene hemL1 (lin1588), UniProt Q92BG1, EC 5.4.3.8
  (S)-4-amino-5-oxopentanoate = 5-aminolevulinate [RHEA:14265]
  Cofactors: pyridoxal 5'-phosphate
  Location: Cytoplasm
  Evidence for the pathway: by sequence model
Step 2 of 2: Glutamate-1-semialdehyde 2,1-aminomutase 2, gene hemL2 (lin1793), UniProt Q92AX5, EC 5.4.3.8
  (S)-4-amino-5-oxopentanoate = 5-aminolevulinate [RHEA:14265]
  Cofactors: pyridoxal 5'-phosphate
  Location: Cytoplasm
  Evidence for the pathway: by sequence model

Sub-pathway: coproporphyrinogen-III from 5-aminolevulinate
Step 2 of 4: Porphobilinogen deaminase, gene hemC (lin1591), UniProt Q92BF8, EC 2.5.1.61
  4 porphobilinogen + H2O = hydroxymethylbilane + 4 NH4(+) [RHEA:13185]
  Cofactors: dipyrromethane
  Evidence for the pathway: by sequence model
Step 4 of 4: Uroporphyrinogen decarboxylase, gene hemE (lin2315), UniProt Q929G1, EC 4.1.1.37
  uroporphyrinogen III + 4 H(+) = coproporphyrinogen III + 4 CO2 [RHEA:19865]
  Location: Cytoplasm
  Evidence for the pathway: by sequence model
